Activation, translocation and oligomerization of BAX

Organism: Homo sapiens
Source: Reactome R-HSA-114294; GO: positive regulation of mitochondrial outer membrane permeabilization involved in apoptotic signaling pathway (GO:1901030)

Part of: Intrinsic Pathway for Apoptosis

As a result of binding to Bid, Bax oligomerizes and integrates in the outer mitochondrial membrane, triggering cytochrome c release. Bax mitochondrial membrane insertion triggered by Bid may represent a key step in pathways leading to apoptosis (Eskes et al., 2000).
References, PMID: 10629050, 11136736, 12193163

Steps in order:

Reaction 1: tBID binds to inactive BAX protein
tBID binds to inactive BAX in the cytosol (Eskes et al. 2000).
BID(61-195) + BAX -> tBID bound to inactive BAX
Takes place in: cytosol
Where:
  tBID bound to inactive BAX = complex of BID(61-195), BAX
References, PMID: 10629050
Follows, from another pathway: Caspase-8 activates BID by cleavage (in Activation of BID and translocation to mitochondria); Granzyme-B activates BID by cleavage (in Activation of BID and translocation to mitochondria); TP53 family members stimulate BAX transcription (in TP53 Regulates Transcription of Genes Involved in Cytochrome C Release)
Next: step 2

Reaction 2: tBID activates BAX protein
During certain types of apoptosis, activated tBID (p15) induces a change in conformation of Bax which leads to the unmasking of its NH2-terminal domain. This change in confirmation usually results in the release of cytochrome c from mitochondria.
tBID bound to inactive BAX -> BAX activated + BID(61-195)
Takes place in: cytosol
References, PMID: 10629050, 10085289
Next: step 3

Reaction 3: Translocation of activated BAX to the mitochondria
Activated BAX integrates in the outer mitochondrial membrane (Eskes et al. 2000, Antonsson et al. 2001, Bellosillo et al. 2002, Yi et al. 2003).
BAX activated [cytosol] -> BAX [mitochondrial outer membrane]
References, PMID: 10629050, 12624108, 11136736, 12176904
Next: step 4

Reaction 4: Oligomerization of BAX at the mitochondrial membrane
Once integrated in the outer mitochondrial membrane, BAX forms oligomeric complexes which play an important role in cytochrome C release (Antonsson et al. 2001)
2 BAX -> Activated BAX
Takes place in: mitochondrial outer membrane
Where:
  Activated BAX = complex of 2 BAX
References, PMID: 11136736
Leads on, in another pathway, to: Release of SMAC (DIABLO) from mitochondria (in Release of apoptotic factors from the mitochondria); Release of Cytochrome c from mitochondria (in Release of apoptotic factors from the mitochondria)

Participating genes (2): BAX, BID